Elongator complex protein 1 (ELP1, UniProt E1BBQ3)

Organism: not recorded

Function:
Acts as subunit of the RNA polymerase II elongator complex, which is a histone acetyltransferase component of the RNA polymerase II (Pol II) holoenzyme and is involved in transcriptional elongation.

Regulation:
[Mitogen-activated protein kinase kinase kinase 14:Mitogen-activated protein kinase kinase kinase 1] activates (+) [Dual specificity phosphatase 1:Inhibitor of nuclear factor kappa-B kinase subunit alpha:Elongator complex protein 1:Inhibitor of nuclear factor kappa-B kinase subunit beta:Inhibitor of nuclear factor kappa-B kinase]
[Dual specificity phosphatase 1:Inhibitor of nuclear factor kappa-B kinase subunit alpha:Elongator complex protein 1:Inhibitor of nuclear factor kappa-B kinase subunit beta:Inhibitor of nuclear factor kappa-B kinase] activates (+) [Nuclear factor NF-kappa-B p105 subunit:NF-kappa-B inhibitor alpha]